Pathway: lipoprotein biosynthesis (diacylglyceryl transfer)
Organism: Helicobacter pylori (strain DSM 105292 / G27)

Class: Protein modification

Member: Phosphatidylglycerol--prolipoprotein diacylglyceryl transferase, gene lgt (HPG27_903), UniProt B5Z7V8, EC 2.5.1.145
  L-cysteinyl-[prolipoprotein] + a 1,2-diacyl-sn-glycero-3-phospho-(1'-sn-glycerol) = an S-1,2-diacyl-sn-glyceryl-L-cysteinyl-[prolipoprotein] + sn-glycerol 1-phosphate + H(+) [RHEA:56712]
  Location: Cell inner membrane; Multi-pass membrane protein
  Evidence for the pathway: by sequence model
